Type: protein
Organism: Homo sapiens

Curated causal relations that act on it:
1. Ub:E2 (complex: E2 conjugating enzyme, Ubiquitin) up-regulates the activity of [this protein] by ubiquitination.
  Evidence (PMID 34199813; Homo sapiens): The ubiquitination process is mediated sequentially by three classes of enzymes consisting of a Ub-activating enzyme E1, a Ub-conjugating enzyme E2, and a Ub ligase E3. Ub is first activated by E1 in an adenosine 5′-triphosphate (ATP)-dependent manner t

Regulated entity: UBE3B
Identifier: Q7Z3V4
Protein name: Ubiquitin-protein ligase E3B